EC 2.3.1.307: 6-diazo-5-oxo-L-norleucine Nalpha-acetyltranferase (BRENDA)
MetaCyc pathways: alazopeptin biosynthesis

Protein:
- Kitasatospora azatica [Kawai 2021]

Natural substrates and products:
- enzyme also uses propionyl-CoA and butyryl-CoA as acyl donors, acetyl-CoA is clearly preferred. No substrates: L-lysine, 5-hydroxy-L-lysine, 5-oxo-L-lysine; Kitasatospora azatica [Kawai 2021]
- acetyl-CoA + 6-diazo-5-oxo-L-norleucine -> CoA + N-acetyl-6-diazo-5-oxo-L-norleucine; Kitasatospora azatica [Kawai 2021]

kcat/KM:
- 178.3 mM-1 s-1 for 6-diazo-5-oxo-L-norleucine (pH not specified in the publication, temperature not specified in the publication); Kitasatospora azatica [Kawai 2021]

Function:
- physiological function (the enzyme is involved in the biosynthesis of the tripeptide alazopeptin, but inactivation of AzpI does not affect the production of alazopeptin); Kitasatospora azatica [Kawai 2021]

Variants:
- synthesis (heterologous production of N-acetyl-6-diazo-5-oxo-l-norleucine in Streptomyces albus by expression of the corresponding enzymes); Kitasatospora azatica [Kawai 2021]

Names used:
- azpI; Kitasatospora azatica [Kawai 2021]

References:
[Kawai 2021] Kawai, S.; Sugaya, Y.; Hagihara, R.; Tomita, H.; Katsuyama, Y.; Ohnishi, Y. Complete biosynthetic pathway of alazopeptin, a tripeptide consisting of two molecules of 6-diazo-5-oxo-L-norleucine and one Molecule of alanine (2021), Angew. Chem. Int. Ed. Engl., 60, 10319-10325 .